Salts
organism not stated, Comparative Toxicogenomics Database, MeSH D012492

Interactions in context:
- CFTR protein affects the transport of Salts (PMID 15657297)
